Reaction: 1D-myo-inositol 1,4,5-trisphosphate + DIACYLGLYCEROL + H(+) = PHOSPHATIDYL-MYO-INOSITOL-45-BISPHOSPHA + H2O
Mass and charge balanced.
Compounds:
- 1D-myo-inositol 1,4,5-trisphosphate (MNXM1103971; chebi:203600), C6H9O15P3, charge -6, SMILES O=P([O-])([O-])O[C@@H]1[C@H](O)[C@H](O)[C@@H](OP(=O)([O-])[O-])[C@H](OP(=O)([O-])[O-])[C@H]1O
- DIACYLGLYCEROL (MNXM1108365; seedM:cpd26855), C5H6O5*2, charge 0, SMILES [*]C(=O)OCC(CO)OC([*])=O
- H(+) (MNXM1; mnx:PROTON), H, charge 1, SMILES [H+]
- PHOSPHATIDYL-MYO-INOSITOL-45-BISPHOSPHA (MNXM600107; seedM:cpd27788), C11H14O19P3*2, charge -5, SMILES [*]C(=O)OC[C@H](COP(=O)([O-])O[C@@H]1[C@H](O)[C@H](O)[C@@H](OP(=O)([O-])[O-])[C@H](OP(=O)([O-])[O-])[C@H]1O)OC([*])=O
- H2O (WATER; mnx:WATER), H2O, charge 0, SMILES [H]O[H]

The same reaction in each source database:
- ModelSEED: H2O + PHOSPHATIDYL-MYO-INOSITOL-45-BISPHOSPHA = H+ + Ins(1,4,5)P3 + DIACYLGLYCEROL

Names: RXN-13333.c; 1-phosphatidyl-1D-myo-inositol-4,5-bisphosphate inositoltrisphosphohydrolase; 1-phosphatidyl-D-myo-inositol-4,5-bisphosphate inositoltrisphosphohydrolase; 1-phosphatidylinositol-4,5-bisphosphate phosphodiesterase; PI-PLC; monophosphatidylinositol phosphodiesterase; phosphatidylinositol phospholipase C; phosphoinositidase C; phosphoinositide phospholipase C; triphosphoinositide phosphodiesterase; 3.1.4.11-RXN.e
EC numbers: 3.1.4.11 (phosphoinositide phospholipase C)
Source identifiers: ModelSEED rxn17860, ModelSEED rxn17861
MetaNetX MNXR174289
